MNXR196586: nitrate reductase (quinone)

Reaction: 2 PMF (MNXM01) [side 1] + nitrite (MNXM107) [side 2] + an electron-transfer quinone (MNXM2824) [side 2] + H2O (WATER) [side 2] = 2 PMF (MNXM01) [side 2] + an electron-transfer quinol (MNXM162252) [side 2] + nitrate (MNXM732398) [side 2]
Mass and charge balanced. Transport between compartments.
EC numbers: 1.7.5.1 (nitrate reductase (quinone))

The same reaction in each source database:
- MetaCyc RXN-11236: an electron-transfer quinol [inside] + nitrate [inside] + 2 H+ [inside] <=> an electron-transfer quinone [inside] + 2 H+ [outside] + nitrite [inside] + H2O [inside]
